Characterised fungal biosynthetic genes: aurovertin A (FunBGCs)

Organism: Calcarisporium arbuscula NRRL 3705

Genes, in cluster order
- aurB (ALD83628.1; 230 aa, +): methyltransferase AurB

References: PMID 26340065